Curated chemical-gene interactions, Comparative Toxicogenomics Database
Organism: Homo sapiens

The compound results in decreased phosphorylation of protein:
- AKT1 (PMID 31445927)

The compound affects the susceptibility to protein:
- FAS (PMID 31445927)

The compound results in increased susceptibility to protein:
- TNF (PMID 31445927)

Effects on cell and tissue processes:
- [the compound affects the susceptibility to FAS protein] which affects cellular metabolic process, in Hep G2 Cells (PMID 31445927)
- [the compound results in increased susceptibility to TNF protein] which results in decreased cellular metabolic process, in Hep G2 Cells (PMID 31445927)

Compound: copanlisib (MeSH C000589253)
